Signaling pathways activated by endothelin-1 (ET-1) in vascular smooth muscle cells (VSMC)
O-GlcNAcylation: a novel pathway contributing to the effects of endothelin in the vasculature. Victor V. Lima, et al. Am J Physiol Regul Integr Comp Physiol. 2011 Feb;300(2):R236-R250. PMC3043796, F1

Signaling pathways activated by endothelin-1 (ET-1) in vascular smooth muscle cells (VSMC). Recognition of ET-1 by the ETA and ETB receptors in VSMCs activates intracellular signaling pathways and cascades that result in rapid alterations in cell activity and function and initiates transcriptional responses. Highlighted in the figure is the activation of PKC, MAPKs, and RhoA/Rho kinase signaling pathways, with subsequent effects on intracellular Ca2+ and calmodulin-dependent pathways as well as Ca2+-independent pathways. IP3, inositol 1,4,5-trisphosphate; SRC, sarcoma; P, phosphorylation; Pyk2, proline-rich tyrosine kinase-2; GDI, GDP dissociation inhibitors; MEK, MAPK kinase; MLC, myosin light chain; IP3R, IP3, repector; SR, sarcoplasmic reticulum.

Text mining of the figure suggests these Homo sapiens genes: SRC, RHOA, RHO, CA1
